Tetraacyldisaccharide 4'-kinase (lpxK, PA2981)

Organism: Pseudomonas aeruginosa PAO1
General function: Involved in ATP binding
Specific function: Transfers the gamma-phosphate of ATP to the 4'-position of a tetraacyldisaccharide 1-phosphate intermediate (termed DS-1- P) to form tetraacyldisaccharide 1,4'-bis-phosphate (lipid IVA)

Metabolites
(2-N,3-O-bis(3-Hydroxytetradecanoyl)-4-O-phosphono-beta-D-glucosaminyl)-(1->6)-(2-N,3-O-bis(3-hydroxytetradecanoyl)-beta-D-glucosaminyl phosphate); 2,3,2',3'-Tetrakis(3-hydroxytetradecanoyl)-D-glucosaminyl-1,6-beta-D-glucosamine 1-phosphate; 2,3,2'3'-Tetrakis(3-hydroxytetradecanoyl)-D-glucosaminyl-1,6-beta-D-glucosamine 1,4'-bisphosphate; 2,3,2'3'-Tetrakis(beta-hydroxymyristoyl)-D-glucosaminyl-1,6-beta-D-glucosamine 1,4'-bisphosphate; Adenosine triphosphate; ADP; Hydrogen ion

Gene Ontology
Function: adenyl nucleotide binding; adenyl ribonucleotide binding; ATP binding; binding; catalytic activity; kinase activity; nucleoside binding; purine nucleoside binding; tetraacyldisaccharide 4'-kinase activity; transferase activity; transferase activity, transferring phosphorus-containing groups
Process: lipid A biosynthetic process; metabolic process; organophosphate metabolic process; phospholipid biosynthetic process; phospholipid metabolic process